# (2S,3R)-2-hydroxy-3-(indol-3-yl)butanoate:NAD+ oxidoreductase
KEGG reaction R11336

## Equation
(2S,3R)-2-Hydroxy-3-(indol-3-yl)butanoate + NAD+ <=> (R)-3-(Indol-3-yl)-2-oxobutyrate + NADH + H+

## Compounds
  NAD+ (C00003, C21H28N7O14P2)
  NADH (C00004, C21H29N7O14P2)
  H+ (C00080, H)
  (2S,3R)-2-Hydroxy-3-(indol-3-yl)butanoate (C21288, C12H13NO3)
  (R)-3-(Indol-3-yl)-2-oxobutyrate (C21289, C12H11NO3)

## Substrate-product pairs
  (2S,3R)-2-Hydroxy-3-(indol-3-yl)butanoate / (R)-3-(Indol-3-yl)-2-oxobutyrate (RC00084)

## Enzymes
  beta-methylindole-3-pyruvate reductase (EC 1.1.1.397)

## Cross-references
  RHEA: 10179
